# Transferred to 4.6.1.16
EC 3.1.27.9
Class: Hydrolases > Acting on ester bonds > Endoribonucleases producing 3'-phosphomonoesters

Comment:
* Transferred entry: tRNA-intron endonuclease. Now EC 4.6.1.16, tRNA-intron lyase

History:
* EC 3.1.27.9 created 1992, deleted 2014
